hsa-miR-4662b
Homo sapiens, miRTarBase

Content: experimentally tested microRNA to target interactions; genes are those of the organism named

Weak evidence from HITS-CLIP, PMID 23313552 (2):
CHST6, TACO1

Weak evidence from HITS-CLIP, PMID 23824327 (9):
C19orf44, FAHD1, LPP, MED28, NLRP12, SLC24A4, TMEM91, TRIM10, ZNF347

Weak evidence from HITS-CLIP, PMID 27418678 (3):
MNT, PYGO1, NFKBIB

Weak evidence from PAR-CLIP, PMID 20371350 (7):
- CLEC2D (C-type lectin domain family 2 member D)
- PBX2P1 (PBX homeobox 2 pseudogene 1)
- SCOC (short coiled-coil protein)
- SMG1 (SMG1 nonsense mediated mRNA decay associated PI3K related kinase)
- SPRY1 (sprouty RTK signaling antagonist 1)
- ZNF284 (zinc finger protein 284)
- ZNF708 (zinc finger protein 708)

Weak evidence from PAR-CLIP, PMID 21572407 (11):
- DNAJA2 (DnaJ heat shock protein family (Hsp40) member A2)
- PPIC (peptidylprolyl isomerase C)
- GEMIN2 (gem nuclear organelle associated protein 2)
- TRUB1 (TruB pseudouridine synthase family member 1)
- CCNK (cyclin K)
- CEP350 (centrosomal protein 350)
- RTN4 (reticulon 4)
- ZNF585B (zinc finger protein 585B)
- RRN3 (RNA polymerase I transcription factor RRN3)
- MYC (MYC proto-oncogene, bHLH transcription factor)
- SRPRB (SRP receptor subunit beta)

Weak evidence from PAR-CLIP, PMID 22012620 (11):
- ZNF12 (zinc finger protein 12)
- FBXO32 (F-box protein 32)
- ARHGAP15 (Rho GTPase activating protein 15)
- TNPO1 (transportin 1)
- INIP (INTS3 and NABP interacting protein)
- MAOB (monoamine oxidase B)
- WEE1 (WEE1 G2 checkpoint kinase)
- ANP32E (acidic nuclear phosphoprotein 32 family member E)
- SLC25A36 (solute carrier family 25 member 36)
- SUZ12 (SUZ12 polycomb repressive complex 2 subunit)
- GDI2 (GDP dissociation inhibitor 2)

Weak evidence from PAR-CLIP, PMID 22100165 (6):
- IL17RA (interleukin 17 receptor A)
- KRT78 (keratin 78)
- PPARA (peroxisome proliferator activated receptor alpha)
- SCRN1 (secernin 1)
- TBC1D19 (TBC1 domain family member 19)
- TTLL7 (tubulin tyrosine ligase like 7)

Weak evidence from PAR-CLIP, PMID 23446348 (5):
- FBXL13 (F-box and leucine rich repeat protein 13)
- FICD (FIC domain protein adenylyltransferase)
- LINC02872 (long independently transcribed non-coding RNA 2872)
- NUCKS1 (nuclear casein kinase and cyclin dependent kinase substrate 1)
- TRIM72 (tripartite motif containing 72)

Weak evidence from PAR-CLIP, PMID 23592263 (21):
ARID5B, ASPH, BCL3, CAD, CEBPD, CS, DDX39B, EIF1AX, FSTL4, H3-3B, H3-5, KIAA1614, LETMD1, M6PR, PDE7B, PDZD11, RAB14, RHD, SCD, TIMCC, ZBTB33

Weak evidence from PAR-CLIP, PMID 24398324 (2):
- GNG12 (G protein subunit gamma 12)
- XBP1P1 (X-box binding protein 1 pseudogene 1)

Weak evidence from PAR-CLIP, PMID 26701625 (12):
KMT2B CDK6 TIMP1 ITPRID2 TTC9C IFNLR1 MLF2 UBE2I CXCL8 KCNH2 TRIB1 GEN1

Weak evidence from PAR-CLIP, PMID 27292025 (10):
CFAP97D1, DOCK11, GFM1, KRTAP9-6, LRRC1, MRPS23, RESF1, TXNIP, YPEL2, ZNF549
